(S)-3-hydroxy-(11Z)-octadecenoyl-CoA (cpd34788) in ModelSEED biochemistry

formula C39H64N7O18P3S, charge -4, mass 1043.952; SMILES CCCCCC/C=C\CCCCCCC[C@H](O)CC(=O)SCCNC(=O)CCNC(=O)[C@H](O)C(C)(C)COP(=O)([O-])OP(=O)([O-])OC[C@H]1O[C@@H](n2cnc3c(N)ncnc32)[C@H](O)[C@@H]1OP(=O)([O-])[O-]; InChIKey SCDXBWNPJAGEEK-KBOAXVDLSA-J

Synonyms: (S)-3-hydroxy-11-cis-octadecenoyl-CoA; (S)-3-hydroxy-18:1-delta11-CoA

MetaCyc CPD-19159

Formed in:
- NADH + H+ + 3-oxo-(11Z)-octadecenoyl-CoA <=> NAD + (S)-3-hydroxy-(11Z)-octadecenoyl-CoA (rxn42480)
- H2O + (2E,11Z)-octadecenoyl-CoA <=> (S)-3-hydroxy-(11Z)-octadecenoyl-CoA (rxn44753)